MNXR205986: reaction in the MetaNetX namespace

Reaction: sn-glycero-3-phospho-(1'-rac-glycerol) + H(+) + dodecanoate = 2-dodecanoyl-sn-glycero-3-phospho-(1'-sn-glycerol) + H2O
Mass and charge balanced.

The same reaction in each source database:
- VMH LPLIPAL2G120: Water + 2-Acyl-sn-glycero-3-phosphoglycerol (n-C12:0) => h + laurate + Glycerophosphoglycerol
